Schematic depiction of the role of Cas9 in the activation of STING-STAT6 pathway-dependent host response in human immune cells
The STING-STAT6 Pathway Drives Cas9-induced Host Response in Human Monocytes. Rui Kang, et al. Biochem Biophys Res Commun. 2018 Nov 17;506(1):278-283. PMC6290677, F4

Text mining of the figure suggests these Homo sapiens genes: CD40LG, MPO, STAT6
